Hoxb7 (MGI:MGI:96188)
Organism: Mus musculus
Type: Gene Ontology causal activity model

Annotated activities:
- Hoxb7 has DNA binding [direct assay: PMID 1353046]
- Hoxb7 acts causally upstream of or within anterior/posterior pattern specification (occurs in vertebral column) [genetic interaction: PMID 10885747]
- Hoxb7 acts causally upstream of or within embryonic skeletal system morphogenesis [genetic interaction: PMID 10885747]
- Hoxb7 acts causally upstream of or within myeloid cell differentiation [mutant phenotype: PMID 1354076]
- Hoxb7 acts causally upstream of or within anterior/posterior pattern specification (occurs in rib) [mutant phenotype: PMID 9784603]